A KEGG ortholog group

Functional classification:
KEGG Orthology (KO) > Brite Hierarchies > Protein families: signaling and cellular processes > Transporters
Transporters > Other transporters > Electrochemical potential-driven transporters

This ortholog is oligogalacturonide transporter.
KEGG ortholog K16210
Symbol: togT, rhiT

Cross-references:
COG: COG2211
TC: 2.A.2.5

References:
Hugouvieux-Cotte-Pattat N and Reverchon S. Two transporters, TogT and TogMNAB, are responsible for oligogalacturonide uptake in Erwinia chrysanthemi 3937. Mol Microbiol 41:1125-32 (2001) PMID:11555292
Hugouvieux-Cotte-Pattat N. The RhaS activator controls the Erwinia chrysanthemi 3937 genes rhiN, rhiT and rhiE involved in rhamnogalacturonan catabolism. Mol Microbiol 51:1361-74 (2004) PMID:14982630
